One subsystem of Ankrah2021 - Genome scale metabolic model of Drosophila gut microbe Lactobacillus brevis (BioModels MODEL2002040005), a genome-scale metabolic model of Levilactobacillus brevis: 3 reactions and 5 genes.

1. Alanyl aminopeptidase (cys-gly), EC 3.4.11.18, 3.4.11.15
   Cys-Gly + H2O => L-Cysteine + Glycine  (cytoplasm)
   Genes: LbDm2_0348 or LbDm2_2781

2. GSHPO, EC 1.11.1.9
   2 Reduced glutathione + Hydrogen peroxide => Oxidized glutathione + 2 H2O  (cytoplasm)
   Genes: LbDm2_1554

3. GTHRD, EC 1.8.1.7
   2 Reduced glutathione + NADP+ <=> Oxidized glutathione + H+ + NADPH  (cytoplasm)
   Genes: LbDm2_2284 or LbDm2_1606 or LbDm2_1606 or LbDm2_1606

Genes: LbDm2_0348, LbDm2_2781, LbDm2_1554, LbDm2_2284, LbDm2_1606

Subsystem: Glutathione metabolism